Glycogen biosynthesis in Desulfatibacillum aliphaticivorans

Class: Glycan biosynthesis

Member: Glycogen synthase, gene glgA (Dalk_2928), UniProt B8FBH4, EC 2.4.1.21
  [(1->4)-alpha-D-glucosyl](n) + ADP-alpha-D-glucose = [(1->4)-alpha-D-glucosyl](n+1) + ADP + H(+) [RHEA:18189]
  Evidence for the pathway: by sequence model
